MNXR136448: rbs_149

Reaction: D-glucose + amylopectin(n-1) = amylopectin(n) + H2O
Not balanced or not checked.

The same reaction in each source database:
- ModelSEED rxn11055 (rbs_149): H2O + amylopectin(n) = D-Glucose + amylopectin(n-1)
